Reaction: D-arabinose 5-phosphate (MNXM1137677) + H2O (WATER) = 2,3,4,5-tetrahydroxypentanal (MNXM735562) + phosphate (MNXM9)
Mass and charge balanced.
Compounds:
- D-arabinose 5-phosphate (MNXM1137677; chebi:57693), C5H9O8P, charge -2, SMILES O=C[C@@H](O)[C@H](O)[C@H](O)COP(=O)([O-])[O-]
- H2O (WATER; mnx:WATER), H2O, charge 0, SMILES [H]O[H]
- 2,3,4,5-tetrahydroxypentanal (MNXM735562; chebi:143528), C5H10O5, charge 0, SMILES O=CC(O)C(O)C(O)CO
- phosphate (MNXM9; chebi:43474), HO4P, charge -2, SMILES [H]OP(=O)([O-])[O-]

The same reaction in each source database:
- SABIO-RK: H2O + Arabinose 5-phosphate = Phosphate + Arabinose

Names: N-acylneuraminate-9-phosphatase
EC numbers: 3.1.3; 3.1.3.29 (N-acylneuraminate-9-phosphatase)
Source identifiers: SABIO-RK 10399
MetaNetX MNXR129684
